A lipid-related gene of Macaca mulatta (LIPID MAPS Proteome Database).

The entry described above is LMP014685, phosphatidylinositol-3,4,5-trisphosphate-dependent Rac exchange factor 1 (Macaca mulatta).